A lipid-related gene of Mus musculus (LIPID MAPS Proteome Database).

Similarity: Belongs to the G-protein coupled receptor 1 family.
GO function: G-protein coupled receptor activity (IMP)
GO process: adenylate cyclase-inhibiting G-protein coupled receptor signaling pathway (IMP); cellular response to fatty acid (IMP); positive regulation of action potential (IMP); regulation of heart rate by chemical signal (IMP)
GO component: integral component of membrane (IEA)
Domains: GPCR, rhodopsin-like, 7TM; G protein-coupled receptor 40-related receptor; G protein-coupled receptor, rhodopsin-like

Together, these records describe Ffar3, free fatty acid receptor 3 (Mus musculus).